2-chloro-3'-deoxyadenosine
Homo sapiens, Comparative Toxicogenomics Database, MeSH C055994

Effects on cell and tissue processes:
- 2-chloro-3'-deoxyadenosine results in increased apoptotic process, in HL-60 Cells (PMID 7503628)
- 2-chloro-3'-deoxyadenosine results in increased apoptotic process, in T-Lymphocytes, Cell Line, Tumor (PMID 7503628)
- 2-chloro-3'-deoxyadenosine results in decreased cell population proliferation, in Myeloid Cells (PMID 8724701)
